Organism: Mus musculus
Source: MitoCarta3.0 (Rath et al. 2021, PMID:33174596)

Members (83):
- Aurkaip1 (aurora kinase A interacting protein 1): (matrix)
- Chchd1 (coiled-coil-helix-coiled-coil-helix domain containing 1): (inner membrane)
- Dap3 (death associated protein 3): (matrix)
- Gadd45gip1 (growth arrest and DNA-damage-inducible, gamma interacting protein 1): (matrix)
- Kdg4 (alpha-ketoglutarate dehydrogenase subunit 4): (matrix)
- Mrpl1: (matrix)
- Mrpl10: (matrix)
- Mrpl11: (matrix)
- Mrpl12: (matrix)
- Mrpl13: (matrix)
- Mrpl14: (matrix)
- Mrpl15: (matrix)
- Mrpl16: (matrix)
- Mrpl17: (matrix)
- Mrpl18: (matrix)
- Mrpl19: (matrix)
- Mrpl2: (matrix)
- Mrpl20: (matrix)
- Mrpl21: (matrix)
- Mrpl22: (matrix)
- Mrpl23: (matrix)
- Mrpl24: (matrix)
- Mrpl27: (matrix)
- Mrpl28: (matrix)
- Mrpl3: (matrix)
- Mrpl30: (matrix)
- Mrpl32: (matrix)
- Mrpl33: (matrix)
- Mrpl34: (matrix)
- Mrpl35: (matrix)
- Mrpl36: (matrix)
- Mrpl37: (matrix)
- Mrpl38: (matrix)
- Mrpl39: (matrix)
- Mrpl4: (matrix)
- Mrpl40: (matrix)
- Mrpl41: (matrix)
- Mrpl42: (matrix)
- Mrpl43: (matrix)
- Mrpl44: (matrix)
- Mrpl45: (matrix)
- Mrpl46: (matrix)
- Mrpl47: (matrix)
- Mrpl48: (matrix)
- Mrpl49: (matrix)
- Mrpl50: (matrix)
- Mrpl51: (matrix)
- Mrpl52: (matrix)
- Mrpl53: (matrix)
- Mrpl54: (matrix)
- Mrpl55: (matrix)
- Mrpl57: (matrix)
- Mrpl58: (matrix)
- Mrpl9: (matrix)
- Mrps10: (matrix)
- Mrps11: (matrix)
- Mrps12: (matrix)
- Mrps14: (matrix)
- Mrps15: (matrix)
- Mrps16: (matrix)
- Mrps17: (matrix)
- Mrps18a: (matrix)
- Mrps18b: (matrix)
- Mrps18c: (matrix)
- Mrps2: (matrix)
- Mrps21: (matrix)
- Mrps22: (matrix)
- Mrps23: (matrix)
- Mrps24: (matrix)
- Mrps25: (matrix)
- Mrps26: (matrix)
- Mrps27: (matrix)
- Mrps28: (matrix)
- Mrps30: (matrix)
- Mrps31: (matrix)
- Mrps33: (matrix)
- Mrps34: (matrix)
- Mrps35: (matrix)
- Mrps5: (matrix)
- Mrps6: (matrix)
- Mrps7 (mitchondrial ribosomal protein S7): (matrix)
- Mrps9: (matrix)
- Ptcd3 (pentatricopeptide repeat domain 3): (matrix)

Mitochondrial pathway: Mitochondrial ribosome
Parent terms: is a Translation
